Reaction: tRNA 7-aminomethyl-7-carbaguanine (MNXM114731) + S-adenosyl-L-methionine (MNXM1363767) = adenine (MNXM168) + H(+) (MNXM1) + L-methionine (MNXM738804) + Epoxyqueuosine in tRNA (MNXM742026)
Mass and charge balanced.
Compounds:
- tRNA 7-aminomethyl-7-carbaguanine (MNXM114731; keggC:C20446), C22H34N5O20P3*2, charge 0, SMILES [*][C@@H]1O[C@H](COP(=O)(O)O[C@H]2[C@@H](O)[C@H](N3C=C(CN)C4=C3N=C(N)NC4=O)O[C@@H]2COP(=O)(O)O[C@H]2[C@@H](O)[C@H]([*])O[C@@H]2COP(=O)(O)O)[C@@H](O)[C@H]1O
- S-adenosyl-L-methionine (MNXM1363767; chebi:59789), C15H23N6O5S, charge 1, SMILES C[S+](CC[C@H]([NH3+])C(=O)[O-])C[C@H]1O[C@@H](N2C=NC3=C2N=CN=C3N)[C@H](O)[C@@H]1O
- adenine (MNXM168; chebi:16708), C5H5N5, charge 0, SMILES NC1=C2N=CNC2=NC=N1
- H(+) (MNXM1; mnx:PROTON), H, charge 1, SMILES [H+]
- L-methionine (MNXM738804; chebi:57844), C5H11NO2S, charge 0, SMILES CSCC[C@H]([NH3+])C(=O)[O-]
- Epoxyqueuosine in tRNA (MNXM742026; keggC:C19647), C27H40N5O23P3*2, charge 0, SMILES [*][C@@H]1O[C@H](COP(=O)(O)O[C@H]2[C@@H](O)[C@H](N3C=C(CN[C@@H]4[C@@H](O)[C@@H](O)[C@@H]5O[C@H]45)C4=C3N=C(N)NC4=O)O[C@@H]2COP(=O)(O)O[C@H]2[C@@H](O)[C@H]([*])O[C@@H]2COP(=O)(O)O)[C@@H](O)[C@H]1O

The same reaction in each source database:
- KEGG: S-Adenosyl-L-methionine + tRNA 7-aminomethyl-7-carbaguanine <=> L-Methionine + Adenine + Epoxyqueuosine in tRNA

Names: S-adenosyl-L-methionine:7-aminomethyl-7-deazaguanosine ribosyltransferase (ribosyl isomerizing; L-methionine, adenine releasing); S-adenosylmethionine:tRNA ribosyltransferase-isomerase
EC numbers: 2.4.99.17 (S-adenosylmethionine:tRNA ribosyltransferase-isomerase)
Source identifiers: KEGG R10220
MetaNetX MNXR163381
